Regulator: Condensin II
Type: complex
Organism: Homo sapiens
Identifier: SIGNOR-C342
Members: SMC2, NCAPD3, NCAPH2, NCAPG2, SMC4

Targets:
1. Condensin II (complex) up-regulates Chromatine_condensation (phenotype) (indirect). PMID 32445620